Covalently-linked cell wall protein 14 (gene SSR1, UniProt Q5AFN8, HMDBP12649)

Organism: Candida albicans SC5314
Specific function: Beta-glucan associated cell wall protein involved in cell wall structure. May serve as cross-linking or coat-forming wall protein.
Domains: CFEM (PF05730)

Gene Ontology
Biological process: fungal-type cell wall organization; cellular response to drug
Cellular component: cell surface; plasma membrane; anchored to membrane; fungal-type cell wall; yeast-form cell wall; extracellular region

References
PMID 15123810, PMID 17419877, PMID 24025428, PMID 12904553, PMID 12734798, PMID 12845604, PMID 15302828, PMID 16024227, PMID 18765290, PMID 18227255, PMID 18712765, PMID 21622905, PMID 21602216